Organism: Homo sapiens
Source: Surfaceome, subclasses

Members (7):
- MCOLN1, PKD2, PKD2L1, TRPV2, TRPV4, TRPV5, TRPV6

Category: Channels;TRP_channels;Voltage_gated_ion_channels